Organism: Mus musculus (Mouse)

Member: UbiA prenyltransferase domain-containing protein 1, gene Ubiad1, UniProt Q9DC60, EC 2.5.1.-, 2.5.1.39
  menadiol + (2E,6E,10E)-geranylgeranyl diphosphate => menaquinol-4 + diphosphate [RHEA:74083]
  all-trans-decaprenyl diphosphate + 4-hydroxybenzoate => 4-hydroxy-3-(all-trans-decaprenyl)benzoate + diphosphate [RHEA:44564]
  Location: Endoplasmic reticulum membrane; Multi-pass membrane protein. Golgi apparatus membrane; Multi-pass membrane protein. Mitochondrion membrane; Multi-pass membrane protein
  Function: Prenyltransferase that mediates the formation of menaquinone-4 (MK-4) and coenzyme Q10. MK-4 is a vitamin K2 isoform required for endothelial cell development. Mediates the conversion of phylloquinone (PK) into MK-4, probably by cleaving the side chain of phylloquinone (PK) to release 2-methyl-1,4-naphthoquinone (menadione; K3) and then prenylating it with geranylgeranyl pyrophosphate (GGPP) to form MK-4. Also plays a role in cardiovascular development independently of MK-4 biosynthesis, by acting as a coenzyme Q10 biosynthetic enzyme: coenzyme Q10, also named ubiquinone, plays an important antioxidant role in the cardiovascular system. Mediates biosynthesis of coenzyme Q10 in the Golgi membrane, leading to protect cardiovascular tissues from NOS3/eNOS-dependent oxidative stress.
  Evidence for the pathway: by similarity

Pathway: menaquinone biosynthesis (quinol/quinone metabolism) in Mus musculus (Mouse).
